rpmE
Escherichia coli K-12 MG1655, RegulonDB 14.5

Location: 4127013-4127225, forward strand
Promoter sequences: the transcription start is the capital letter

Genes in order:
1. rpmE (b3936): 50S ribosomal subunit protein L31

Transcription units:
- rpmE, from promoter rpmEp1, start -159 from rpmE, sequence acgtgggcaacgggcatagcatcatcctgacttgaaattcggtgggttagtatacacattGccgtagaagagtgcggatca; ends at a mapped terminator. Weak evidence.
- rpmE, from promoter rpmEp2 (sigma32), start -105 from rpmE, sequence cacattgccgtagaagagtgcggatcagtttgcatacgctggttaatttctgtatgatttCgcgccttcgtacgaaatgat; repressed by ppGpp, RpmE; ends at a mapped terminator. Weak evidence.
